Glycolysis / Gluconeogenesis (pathway)

ModelSEED model template for Gram-positive bacteria, version 7. Each reaction is followed by the functional roles that bring it into a model.

NADP + Ethanol <=> NADPH + H+ + Acetaldehyde (rxn00536; conditional)
  requires: alcohol dehydrogenase (NADP+) (EC 1.1.1.2)
2-Hydroxyethyl-ThPP => TPP + Acetaldehyde (rxn00544; conditional)
  requires: Pyruvate decarboxylase (EC 4.1.1.1)
NAD + Ethanol <=> NADH + H+ + Acetaldehyde (rxn00543; conditional)
  requires: Alcohol dehydrogenase (EC 1.1.1.1) OR Alcohol dehydrogenase OR alcohol dehydrogenase, iron-containing OR putative alcohol dehydrogenase OR putative alcohol dehydrogenase (EC 1.1.1.1) OR blr4874; putative alcohol dehydrogenase (EC 1.1.1.1)
Pyrroloquinoline-quinone + Ethanol <=> Acetaldehyde + PQQH2 (rxn03517; conditional)
Glyceraldehyde3-phosphate <=> Glycerone-phosphate (rxn00747; conditional)
  requires: Glyceraldehyde-3-phosphate ketol-isomerase (EC 5.3.1.1) OR Triosephosphate isomerase (EC 5.3.1.1)
H2O + NADP + Glyceraldehyde3-phosphate => NADPH + 2 H+ + 3-Phosphoglycerate (rxn00779; conditional)
  requires: Non-phosphorylating glyceraldehyde-3-phosphate dehydrogenase (NADP) (EC 1.2.1.9) OR glyceraldehyde-3-phosphate dehydrogenase (NADP+) (EC 1.2.1.9)
ATP + 3-Phosphoglycerate <=> ADP + 1,3-Bisphospho-D-glycerate (rxn01100; conditional)
  requires: Phosphoglycerate kinase (EC 2.7.2.3)
H+ + 1,3-Bisphospho-D-glycerate <=> DPG (rxn01216; conditional)
H2O + DPG => Phosphate + 2 H+ + 3-Phosphoglycerate (rxn01104; conditional)
NAD + Phosphate + Glyceraldehyde3-phosphate <=> NADH + H+ + 1,3-Bisphospho-D-glycerate (rxn00781; conditional)
  requires: NAD(P)-dependent glyceraldehyde 3-phosphate dehydrogenase archaeal (EC 1.2.1.59) OR NAD-dependent glyceraldehyde-3-phosphate dehydrogenase (EC 1.2.1.12) OR NAD-dependent glyceraldehyde-3-phosphate dehydrogenase (EC 1.2.1.12) for arsenate detoxification OR NAD(P)-dependent glyceraldehyde-3-phosphate dehydrogenase (EC 1.2.1.59)
NADPH + H+ + 1,3-Bisphospho-D-glycerate => NADP + Phosphate + Glyceraldehyde3-phosphate (rxn00782; conditional)
  requires: NAD(P)-dependent glyceraldehyde 3-phosphate dehydrogenase archaeal (EC 1.2.1.59) OR NADPH-dependent glyceraldehyde-3-phosphate dehydrogenase (EC 1.2.1.13) OR NAD(P)-dependent glyceraldehyde-3-phosphate dehydrogenase (EC 1.2.1.59) OR NADP-dependent glyceraldehyde-3-phosphate dehydrogenase (EC 1.2.1.13)
D-Glucose <=> beta-D-Glucose (rxn01171; conditional)
  requires: Aldose 1-epimerase (EC 5.1.3.3)
ATP + beta-D-Glucose <=> ADP + H+ + beta-D-Glucose 6-phosphate (rxn01169; conditional)
beta-D-Glucose 6-phosphate <=> D-fructose-6-phosphate (rxn02380; conditional)
D-glucose-6-phosphate <=> beta-D-Glucose 6-phosphate (rxn01977; conditional)
H2O + Arbutin-6P => Quinol + beta-D-Glucose 6-phosphate (rxn03481; conditional)
  requires: 6-phospho-beta-glucosidase ascB (EC 3.2.1.86)
Salicin + Protein N-pros-phosphohistidine <=> Salicin-6P + Protein histidine (rxn06678; conditional)
Ursin + Protein N-pros-phosphohistidine <=> Arbutin-6P + Protein histidine (rxn06860; conditional)
H2O + Glyceraldehyde3-phosphate + Oxidizedferredoxin => 3 H+ + 3-Phosphoglycerate + Reducedferredoxin (rxn07191; conditional)
H2O + Salicin-6P => beta-D-Glucose 6-phosphate + Saligenin (rxn03482; conditional)
  requires: 6-phospho-beta-glucosidase ascB (EC 3.2.1.86)